GDP-mannose biosynthetic process from mannose (Mouse)
GO-CAM causal activity model. Organism: Mus musculus.

Steps, upstream to downstream:
1. mannokinase activity, enabled by Hk1 [PMID 13211595]
   mannose => D-mannose 6-phosphate [PMID 13211595]
   occurs in: cytosol [PMID 12420306]
   part of: GDP-mannose biosynthetic process (primary output GDP-alpha-D-mannose(2-); primary input mannose) [PMID 21273394]
   provides input for step 2 (Pmm2 phosphomannomutase activity)

2. phosphomannomutase activity, enabled by Pmm2 [PMID 27053713]
   D-mannose 6-phosphate => alpha-D-mannose 1-phosphate [PMID 27053713]
   occurs in: cytosol [PMID 27053713]
   part of: GDP-mannose biosynthetic process (primary output GDP-alpha-D-mannose(2-); primary input mannose) [PMID 27053713]
   provides input for step 3 (Gmppb mannose-1-phosphate guanylyltransferase (GTP) activity)

3. mannose-1-phosphate guanylyltransferase (GTP) activity, enabled by Gmppb [PMID 33755596, PMID 35006422]
   alpha-D-mannose 1-phosphate + GTP(4-) => diphosphate(3-) + GDP-alpha-D-mannose(2-) [PMID 33755596, PMID 35006422]
   occurs in: cytosol [PMID 38419795]
   part of: GDP-mannose biosynthetic process (primary output GDP-alpha-D-mannose(2-); primary input mannose) [PMID 38419795]

Gene products: Gmppb, Hk1, Pmm2